SynGO synapse annotation of tom-1
Organism: Caenorhabditis elegans
Type: Gene Ontology causal activity model
Rationale: DCV accumulate in presynaptic terminals of null mutant worms and accumulation of released DCV-reporter in coelomocytes is reduced in null worms. Experimental description: in title
Gene products: tom-1

Annotated activities:
1. activity of tom-1 [PMID 17881523]
   part of: regulation of presynaptic dense core granule exocytosis (occurs in cholinergic synapse) [PMID 17881523]